# hsa-miR-6812-5p

Organism: Mus musculus
Source: miRTarBase
Content: experimentally tested microRNA to target interactions; genes are those of the organism named

Weak evidence from HITS-CLIP聽, PMID 24038734 (1):
- Plcg2 (phospholipase C, gamma 2)
